Didemethylcitalopram (cpd16413) in ModelSEED biochemistry

formula C18H18FN2O, charge 1, mass 297.0; SMILES N#Cc1ccc2c(c1)COC2(CCC[NH3+])c1ccc(F)cc1; InChIKey RKUKMUWCRLRPEJ-UHFFFAOYSA-O

KEGG C16609; BiGG ddmcital

Formed in:
- Demethylcitalopram <=> Didemethylcitalopram (rxn11872, EC 1.14.14.1)
- O2 + Demethylcitalopram => Formate + H+ + Didemethylcitalopram (rxn34680)
Consumed in:
- H2O + O2 + Didemethylcitalopram => NH3 + H2O2 + Citalopram aldehyde (rxn11875, EC 1.4.3.4)